Pathway figure: Model for yeast epsin function in cell polarity and division
Paper: The yeast endocytic protein Epsin 2 functions in a cell-division  signaling pathway. Debarati Mukherjee, et al. J Cell Sci. 2009 Jul 15;122(14):2453-2463. PMC2704880, F8
Text mining of the figure suggests these Homo sapiens genes: CDC42

Caption: Model for yeast epsin function in cell polarity and division. Yeast epsins, Ent1 and Ent2, bind Cdc42 GAPs Rga1 and Rga2 to activate Cdc42 signaling towards cell polarity (Gic1/2-dependent) establishment pathways (). From this study we propose that epsins (particularly Ent2) affect septin organization pathways by interacting with another GAP, Bem3, which is also involved in septin ring formation. This novel septin-regulatory circuit would be redundant with another pathway (X), yet to be identified.
